Signaling network involved in regulation of light responses in Trichoderma species
Trichoderma in the light of day – Physiology and development. Monika Schmoll, et al. Fungal Genet Biol. 2010 Nov;47(11-2):909-916. PMC2954361, Fig. 3

Diagram of the signaling network involved in regulation of light responses in Trichoderma species. The diagram has been divided in two sections for simplicity. (A) The photoreceptor complex BLR1/BLR2 controls expression of blue light up-regulated (blu) and down-regulated (bld) genes. The BLR proteins control transcription of the env1 gene. ENV1 in turn establishes a feedback regulatory loop with the BLR proteins, and is involved in photoadaptation. Blu genes impact stress tolerance and DNA repair. Both blu and bld genes regulate growth. The photoreceptor BLR1/BLR2 is also crucial for light dependent carbon source utilization. In addition, light causes oxidative stress and influences peptaibol biosynthesis, which is also regulated by the G-protein alpha subunit GNA3. (B) The BLR1/BLR2 complex regulates photoconidiation, which is also influenced by a second light input involving the cAMP-pathway, constituted by adenylate cyclase (ACY), cAMP, and protein kinase A (PKA). Light enhanced cellulase gene expression involves the function of the photoreceptors BLR1/BLR2 and ENV1, the sulfur signaling pathway, the heterotrimeric G-protein alpha subunits GNA1 and GNA3 and the cAMP-pathway. Arrows indicate positive regulation and lines with a bar at the end indicate negative regulation. Solid lines are used when there is direct experimental evidence and dotted lines when the role is still hypothetical. Overlapping lines appear in gray for clarity.

Automatic matches of the figure's words to Homo sapiens gene names (unchecked): PRKACB, PRKAR2B, PRKAR1A, ZMYND10, PRKAR1B, PRKAR2A, CCR7, PRKACG, CXCR5, TNFSF14, PRKACA
